A human gene variant entry

## Variations
mutations; OmimVar: 618611

## Networks
Interstrand crosslink repair (nt06508)

## Diseases
Ovarian dysgenesis (H00599)

This variant is HROB mutation.
KEGG variant 78995v1, Homo sapiens
Type: Loss of function
Gene: HROB  homologous recombination OB-fold protein isoform 1

## References
Tucker EJ et al. Meiotic genes in premature ovarian insufficiency: variants in HROB and REC8 as likely genetic causes. Eur J Hum Genet 30:219-228 (2022) PMID:34707299
